TRAF6: pathway-derived functional interactions
Reactome functional interaction network. Organism: Homo sapiens.

TRAF6 acts on [activation, catalysis, inhibition, same complex, shared input] CHUK, IKBKB, IKBKG.
TRAF6 acts on [activation, catalysis, same complex, shared input] NFKB1, RELA.
TRAF6 acts on [activation, catalysis] MAP2K3, MAP2K6, MAPK8, NFKBIA.
TRAF6 acts on [activation, same complex, shared input] BDNF, MAP3K1, NTF4.
TRAF6 acts on [activation, same complex] CDK4.
TRAF6 acts on [activation, same reaction] AKT1.
TRAF6 acts on [activation] AREG, BTC, CD19, CD28, CD80, CD86, EGF, EGFR, EPGN, ERBB2, ERBB3, ERBB4, ERC1, EREG, ESR1, FGF1, FGF10, FGF16, FGF17, FGF18, FGF19, FGF2, FGF20, FGF22, FGF23, FGF3, FGF4, FGF5, FGF6, FGF7, FGF8, FGF9, FGFR1, FGFR2, FGFR3, FGFR4, FLT3, FLT3LG, FRS2, FYN, GAB1, GRB2, HBEGF, HGF, ICOS, IRS1, IRS2, KIT, KITLG, KL, KLB, LCK, MAP4K4, MAPK10, MAPK9, MET, NRG1, NRG2, NRG4, NTF3, NTRK2, NTRK3, PDGFA, PDGFB, PDGFRA, PDGFRB, PIK3AP1, PIK3CA, PIK3CB, PIK3CD, PIK3CG, PIK3R1, PIK3R2, PIK3R5, PIK3R6, PTPN11, RAC1, RAC2, RHOG, SRC, STRN, TGFA, TP53, TRAT1, VAV1.
TRAF6 acts on [catalysis, same complex, shared input] ITGB3BP, RIPK2.
TRAF6 acts on [catalysis, shared input] RPS27A, UBA52, UBB, UBC.
TRAF6 acts on [catalysis] MAP2K4, MAP2K7, NLRC5, NOD1, NOD2.
TRAF6 acts on and is acted on by [activation, catalysis, same complex, same reaction, shared input] MAP3K7.
TRAF6 acts on and is acted on by [activation, catalysis, same complex, shared input] TAB2, UBE2N, UBE2V1.
TRAF6 acts on and is acted on by [activation, same complex, shared input] TAB1.
TRAF6 acts on and is acted on by [activation] ECSIT.
TRAF6 acts on and is inhibited (-) by [activation, inhibition] GAB2, MAPK11, MAPK14, NTRK1, TDP2.
TRAF6 is acted on by [activation, catalysis] APH1A, APH1B, NCSTN, PSEN1, PSENEN.
TRAF6 is acted on by [activation, same complex, shared input] IL1A, IL1R1, IL1RAP, IRAK1, IRAK4, MYD88, TAB3, TIRAP, TLR2, TLR3, TLR6, TLR7, TLR9, TOLLIP.
TRAF6 is acted on by [activation] ADAM17, EIF2AK2, TNFRSF11A.
TRAF6 is acted on by [catalysis, same complex, shared input] USP4.
TRAF6 is acted on by [catalysis] PSEN2.
TRAF6 is acted on by [expression control] CTCF.
TRAF6 is functionally linked, without direction, to [activation, inhibition, same complex, shared input] CD14, IL1B, LY96, TICAM2.
TRAF6 is functionally linked, without direction, to [predicted, same complex, shared input] TRAF3.
TRAF6 is functionally linked, without direction, to [predicted, same complex] TNFRSF13B.
TRAF6 is functionally linked, without direction, to [same complex, same reaction, shared input] BCL10, CARD11, MALT1.
TRAF6 is functionally linked, without direction, to [same complex, shared input] ALPK1, BTK, CBLB, CD36, CD40 LIGAND, FGA, FGB, FGG, HMGB1, IFIH1, IKBKE, IRAK2, IRF7, MAP3K3, MAP3K5, MAVS, NGFR, OTUB1, PDPK1, PELI1, PELI2, PRKCI, PRKCQ, PRKCZ, RIGI, RNF135, S100A1, S100A8, S100A9, SORT1, SQSTM1, TANK, TBK1, TIFA, TLR1, TLR10, TLR5, TNFSF13B, TRAF2, TRIM25, TRIM4, ZNF274.
TRAF6 is functionally linked, without direction, to [same complex] CYLD, FADD, IL1RL1, IL33, OTUD7B, TNFAIP3, TNFRSF17, TNFRSF1A, TRADD, ZRANB1.
TRAF6 is functionally linked, without direction, to [same reaction] TNFSF11.
TRAF6 is functionally linked, without direction, to [shared input] BEX1, SIKE1, TXN.
TRAF6 is inhibited by (-) [inhibition, same complex, shared input] CD40, CD40LG, NGF, TICAM1, TLR4.
TRAF6 is inhibited by (-) [inhibition] IRAK3, SARM1, USP18.